PXN: pathway-derived functional interactions
Reactome functional interaction network. Organism: Homo sapiens.

- PXN acts on [catalysis] RAC1.
- PXN acts on and is acted on by [activation, same complex, shared input] PTK2, PTK2B.
- PXN acts on and is acted on by [activation] RAP1B.
- PXN inhibits (-) [inhibition] ARF6.
- PXN is acted on by [activation, same complex, shared input] FYN, SRC, YES1.
- PXN is acted on by [activation, same complex] ITGA2B, ITGB3.
- PXN is acted on by [activation, same reaction] MAPK1, MAPK3.
- PXN is acted on by [activation] BLK, CXCL12, CXCR4, FGR, GDNF, GFRA1, GNB1, GNG2, HCK, IGF1, IGF1R, IRS1, JAK2, LCK, LYN, PIK3CA, PIK3R1, PRKACA, PRKACB, PRKAR1A, PRKAR1B, RET, RPS6KB1.
- PXN is acted on by [catalysis, same complex, shared input] MYH11, MYL10, MYL11, MYL12A, MYL12B, MYL5, MYL6, MYL6B, MYL7, MYL9.
- PXN is acted on by [catalysis] AREG, BTC, EGF, EGFR, EPGN, EREG, GAB1, GRB2, HBEGF, PTPN11, TGFA.
- PXN is functionally linked, without direction, to [same complex, shared input] ARHGEF7, BCAR1, CRK, DOCK1, EFNB1, EFNB2, EFNB3, ELMO1, ELMO2, EPHB1, FN1, GIT1, GIT2, HSP90AA1, ILK, ITGA4, ITGA9, ITGB1, KDR, LIMS1, NCK1, NCK2, PAK1, PARVA, PTK6, SHB, TLN1, TNC, VCAM1, VEGFA, YWHAZ.
- PXN is functionally linked, without direction, to [same complex] CALD1, CSK, ITGA1, ITGB5, LMOD1, SORBS1, SORBS3, TPM1, TPM2, TPM3, TPM4, VCL.
- PXN is functionally linked, without direction, to [shared input] ITGB7, TRIP6.
- PXN is inhibited by (-) [inhibition] GNAI1, GNAI2, GNAI3, GNAO1, GNAZ, RGS1.